TRNA-queuosine biosynthesis in Lactococcus lactis subsp. lactis (strain IL1403) (Streptococcus lactis)

Class: tRNA modification

Member: S-adenosylmethionine:tRNA ribosyltransferase-isomerase, gene queA (LL1575), UniProt Q9CFA6, EC 2.4.99.17
  7-aminomethyl-7-carbaguanosine(34) in tRNA + S-adenosyl-L-methionine = epoxyqueuosine(34) in tRNA + adenine + L-methionine + 2 H(+) [RHEA:32155]
  Location: Cytoplasm
  Evidence for the pathway: by sequence model
Member: Queuine tRNA-ribosyltransferase, gene tgt (LL0152), UniProt Q9CJ54, EC 2.4.2.29
  7-aminomethyl-7-carbaguanine + guanosine(34) in tRNA = 7-aminomethyl-7-carbaguanosine(34) in tRNA + guanine [RHEA:24104]
  Cofactors: Zn(2+)
  Function: Catalyzes the base-exchange of a guanine (G) residue with the queuine precursor 7-aminomethyl-7-deazaguanine (PreQ1) at position 34 (anticodon wobble position) in tRNAs with GU(N) anticodons (tRNA-Asp, -Asn, -His and -Tyr). Catalysis occurs through a double-displacement mechanism. The nucleophile active site attacks the C1' of nucleotide 34 to detach the guanine base from the RNA, forming a covalent enzyme-RNA intermediate. The proton acceptor active site deprotonates the incoming PreQ1, allowing a nucleophilic attack on the C1' of the ribose to form the product. After dissociation, two additional enzymatic reactions on the tRNA convert PreQ1 to queuine (Q), resulting in the hypermodified nucleoside queuosine (7-(((4,5-cis-dihydroxy-2-cyclopenten-1-yl)amino)methyl)-7-deazaguanosine).
  Evidence for the pathway: by sequence model
